Jamshidi01_RBC_MetabolicNetwork (BioModels MODEL1103210001)

Organism: Homo sapiens
Publication: PMID 11294796

Dynamic simulation of the human red blood cell metabolic network
Neema Jamshidi, Jeremy S. Edwards, Tom Fahland, George M. Church, Bernhard O. Palsson, Bioinformatics 2001 17:286-287
This SBML file was created from run_kinetic.m (very kindly provided by Keren Yizhak) - a Matlab implementation of the original Mathematica workbook .

Compartments: cell (size 1) GO:0005622; extracellular (size 1) GO:0005576

Species
- adenine: symbol ADE; in cell; initial 0.00103
- adenosine: symbol ADO; in cell; initial 5.19e-05
- adenosine di-phosphate: symbol ADP; in cell; initial 0.492
- adensoine mono-phosphate: symbol AMP; in cell; initial 0.148
- adenosine tri-phosphate: symbol ATP; in cell; initial 2.401
- dihydroxy acetone phosphate: symbol DHAP; in cell; initial 0.147
- 1,2 diphosphoglycerate (bis phosphoglycerate): symbol DPG13; in cell; initial 0.000228
- 2,3 diphosphoglycerate (bis phosphoglycerate): symbol DPG23; in cell; initial 4.65
- erythrose 4 phosphate: symbol E4P; in cell; initial 0.00507
- fructose 6 phosphate: symbol F6P; in cell; initial 0.0272
- fructose diphosphate (bisphosphate): symbol FDP; in cell; initial 0.01386
- glucose 6 phosphate: symbol G6P; in cell; initial 0.066
- glyceraldehyde 3 phosphate: symbol GAP; in cell; initial 0.00669
- 6 phosphogluconolactone: symbol GL6P; in cell; initial 0.001759
- 6 phosphogluconate: symbol GO6P; in cell; initial 0.0374
- glutathione - reduced form: symbol GSH; in cell; initial 3.312
- hypoxanthine: symbol HX; in cell; initial 0.000226
- inosine monophosphate: symbol IMP; in cell; initial 0.0192
- inosine: symbol INO; in cell; initial 4.27e-05
- internal potassium concentration: symbol KI; in cell; initial 139.882
- lactate: symbol LAC; in cell; initial 1.398
- uncomplexed magnesium: symbol MG; in cell; initial 0.233836
- magnesium complexed with ADP: symbol MGADP; in cell; initial 0.110216
- magnesium complexed with AMP: symbol MGAMP; in cell; initial 0.00154265
- magnesium complexed with ATP: symbol MGATP; in cell; initial 1.78328
- magnesium complexed with 2,3 DPG: symbol MGDPG23; in cell; initial 0.571129
- nicotinamide dinucleotide - reduced: symbol NADH; in cell; initial 0.030592
- nicotinamide dinucleotide phosphate - reduced: symbol NADPH; in cell; initial 0.0659
- internal sodium concentration : symbol NAI; in cell; initial 14.135
- phosphoenolpyruvate: symbol PEP; in cell; initial 0.02087
- 2 phsophoglycerate: symbol PG2; in cell; initial 0.01226
- 3 phosphoglycerate: symbol PG3; in cell; initial 0.0839
- phosphoribosyl pyrophosphate: symbol PRPP; in cell; initial 0.0136
- pyruvate: symbol PYR; in cell; initial 0.062
- ribose 1 phosphate: symbol R1P; in cell; initial 0.0117
- ribose 5 phosphate: symbol R5P; in cell; initial 0.01266
- ribulose 5 phosphate: symbol RU5P; in cell; initial 0.00493
- seduheptulose 7 phosphate: symbol S7P; in cell; initial 0.02398
- xylulose 5 phosphate: symbol X5P; in cell; initial 0.01478
- LACEXT [extracellular]: initial 1.2; fixed
- PYREXT [extracellular]: initial 0.06; fixed
- adoex [extracellular]: initial 8e-05; fixed
- adeex [extracellular]: initial 0.0013; fixed
- inoex [extracellular]: initial 0.0002; fixed
- GSHex [extracellular]: initial 0; fixed
- HXex [extracellular]: initial 0; fixed
- KLEak [extracellular]: initial 0; fixed
- NALEak [extracellular]: initial 0; fixed

Reactions
1. adenosine deaminase (biochemical reaction): adenosine <=> inosine
   rate = scaleada * adaVM * ADO / (adaKA + ADO)
   with adaKA = 0.052, scaleada = 1
2. adenine transport channel (transport): adenine <=> adeex [extracellular]
   rate = scaleadeex * vmade * (ADE / (kmade + ADE) - adeex / (kmade + adeex))
   with kmade = 2.6, vmade = 90, scaleadeex = 1
3. adenylate kinase (biochemical reaction): 2 adenosine di-phosphate <=> adensoine mono-phosphate + adenosine tri-phosphate
   rate = scaleadk * (adkKAP1 * ADP^2 - adkKAP2 * ATP * AMP) * exp(19.876 - 6152.2 / TEMP)
   with scaleadk = 1
4. adenosine transport channel (transport): adenosine <=> adoex [extracellular]
   rate = scaleadoex * vmaex * (ADO / (kmaex + ADO) - adoex / (kmaex + adoex))
   with vmaex = 61.2, kmaex = 0.13, scaleadoex = 1
5. adenosine phosphoribosyl transferase (biochemical reaction): adenine + phosphoribosyl pyrophosphate <=> adensoine mono-phosphate
   rate = scaleadprt * adprtVM * ADE / (adprtKADE + ADE) * PRPP / (PRPP + adprtKPRPP)
   with adprtKADE = 0.0023, adprtKPRPP = 0.0195, scaleadprt = 1
6. adenosine kinase (biochemical reaction): adenosine + adenosine tri-phosphate <=> adenosine di-phosphate + adensoine mono-phosphate
   rate = scaleak * akVM * ATP / (ATP + akKMGATP) * ADO / (ADO + akKA)
   with akKMGATP = 0.8, akKA = 0.0004, scaleak = 1
7. aldolase (biochemical reaction): fructose diphosphate (bisphosphate) <=> dihydroxy acetone phosphate + glyceraldehyde 3 phosphate
   rate = scaleald * (aldN1 * FDP - aldN2 * GAP * DHAP) * aldET / (aldD1 + aldD2 * FDP + aldD3 * GAP + aldD4 * DHAP + aldD5 * FDP * GAP + aldD6 * GAP * DHAP)
   with aldET = 0.00037, scaleald = 1
8. adenosine mono-phosphate phosphatase (biochemical reaction): adensoine mono-phosphate <=> adenosine
   rate = scaleampase * KAMPAS * AMP * exp(19.876 - 6152.2 / TEMP)
   with scaleampase = 1
9. adenosine mono-phosphate deaminase (biochemical reaction): adensoine mono-phosphate <=> inosine monophosphate
   rate = scaleampda * ampdaVM * AMP / (ampdaKAMP + AMP) * exp(19.876 - 6152.2 / TEMP)
   with ampdaVM = 0.01, ampdaKAMP = 0.8, scaleampda = 1
10. adenosine tri-phosphate phosphatase (biochemical reaction): adenosine tri-phosphate <=> adenosine di-phosphate
   rate = scaleatpase * katpase * ATP
   with scaleatpase = 1
11. diphosphoglycerate phosphatase (biochemical reaction): 2,3 diphosphoglycerate (bis phosphoglycerate) <=> 3 phosphoglycerate
   rate = scaledpgase * dpgaseVM * DPG23 / (dpgasek + DPG23)
   with dpgaseVM = 0.52, scaledpgase = 1
12. diphosphoglycerate mutase (biochemical reaction): 1,2 diphosphoglycerate (bis phosphoglycerate) <=> 2,3 diphosphoglycerate (bis phosphoglycerate)
   rate = scaledpgm * KDPGM * DPG13 / (1 + DPG23 / dpgmk)
   with scaledpgm = 1
13. enolase (biochemical reaction): 2 phsophoglycerate <=> phosphoenolpyruvate
   rate = scaleen * (KEN1 * PG2 - KEN2 * PEP) * exp(19.876 - 6152.2 / TEMP)
   with scaleen = 1
14. glucose 6 phosphate dehydrogenase (biochemical reaction): glucose 6 phosphate <=> 6 phosphogluconolactone + nicotinamide dinucleotide phosphate - reduced
   rate = scaleg6pd * NUMG6PDH * 3600 / DENG6PDH / (1 * 10^(-3))
   with scaleg6pd = 1
15. glyceraldehyde phosphate dehydrogenase (biochemical reaction): glyceraldehyde 3 phosphate <=> 1,2 diphosphoglycerate (bis phosphoglycerate) + nicotinamide dinucleotide - reduced
   rate = scalegapdh * (KGA1 * pi * GAP * (NADHT - NADH) - KGA2 * DPG13 * NADH * HI) * exp(16.203 - 5021.3 / TEMP)
   with scalegapdh = 1
16. phosphogluconate dehydrogenase (biochemical reaction): 6 phosphogluconate <=> nicotinamide dinucleotide phosphate - reduced + ribulose 5 phosphate
   rate = scalegl6pd * NUMG16PD / DENG16PD * (160.84 - 39.173 * HI + 4.1322 * HI * HI)
   with scalegl6pd = 1
17. glutathione oxidase (transport): glutathione - reduced form <=> GSHex [extracellular]
   rate = scalegshr * gshconst * GSH * (-2880 + 902.33 * PHI - 65.272 * PHI * PHI)
   with scalegshr = 1
18. glutathione reducatase (biochemical reaction): nicotinamide dinucleotide phosphate - reduced <=> 2 glutathione - reduced form
   rate = scalegssgr * gssgNUM / gssgDEN * (-2880 + 902.33 * PHI - 65.272 * PHI * PHI) / 233.075
   with scalegssgr = 1
19. hypoxanthine-guanine phosphoribosyl transferase (biochemical reaction): hypoxanthine + phosphoribosyl pyrophosphate <=> inosine monophosphate
   rate = scalehgprt * hgprtVM * PRPP / (PRPP + hgprtKPRPP) * HX / (HX + hgprtKHX) * exp(14.543 - 4501.5 / TEMP)
   with hgprtVM = 0.2011, hgprtKPRPP = 0.005, hgprtKHX = 0.22, scalehgprt = 1
20. hexokinase (biochemical reaction): adenosine tri-phosphate <=> adenosine di-phosphate + glucose 6 phosphate
   modifiers: uncomplexed magnesium (raises the rate), magnesium complexed with ATP (raises the rate)
   rate = scalehk * VM1HK * GLC / KMAGLC * MGATP / KMGATP * (1 + 2.1187 * MG / KMGAMG) / N1HK
   with scalehk = 1
21. hypoxanthine transport channel (transport): hypoxanthine <=> HXex [extracellular]
   rate = scalehxex * (hxexPM * HX + hxexVM * HX / (HX + hxexKM)) * exp(14.543 - 4501.5 / TEMP)
   with hxexPM = 37.8, hxexVM = 151.6, hxexKM = 0.4, scalehxex = 1
22. inosine mono-phosphate phosphatase (biochemical reaction): inosine monophosphate <=> inosine
   rate = scaleimpase * KIASE * IMP / (1 + INO / KINO) * exp(14.543 - 4501.5 / TEMP)
   with KINO = 25, scaleimpase = 1
23. INOEX (transport): inosine <=> inoex [extracellular]
   rate = vmino * (INO / (kmino + INO) - inoex / (kmino + inoex))
   with kmino = 0.13, vmino = 61.2
24. potassium leak channel (transport): KLEak [extracellular] <=> internal potassium concentration
   rate = scalekleak * (kV1 + kV2) * (-1.16 + 0.3 * PHI) * exp(22.7283 - 7045.8 / TEMP)
   with scalekleak = 1
25. lactate dehydrogenase (biochemical reaction): nicotinamide dinucleotide - reduced + pyruvate <=> lactate
   rate = scaleldh * (KLD1 * PYR * NADH - KLD2 * LAC * (NADHT - NADH)) * exp(20.237 - 6267.2 / TEMP)
   with scaleldh = 1
26. lactate transport channel (transport): lactate <=> LACEXT [extracellular]
   rate = scalelex * VLAC * exp(14.543 - 4501.5 / TEMP)
   with scalelex = 1
27. sodium leak channel (transport): NALEak [extracellular] <=> internal sodium concentration 
   rate = scalenaleak * (naV1 + naV2) * (-1.16 + 0.3 * PHI) * exp(29.2222 - 9058.88 / TEMP)
   with scalenaleak = 1
28. MGADPass (biochemical reaction): adenosine di-phosphate + uncomplexed magnesium <=> magnesium complexed with ADP
   rate = kAss * (ADP * MG / (mgadpk + MG) - MGADP)
   with mgadpk = 0.81
29. MGAMPass (biochemical reaction): adensoine mono-phosphate + uncomplexed magnesium <=> magnesium complexed with AMP
   rate = kAss * (AMP * MG / (mgampk + MG) - MGAMP)
   with mgampk = 22.2
30. MGATPass (biochemical reaction): adenosine tri-phosphate + uncomplexed magnesium <=> magnesium complexed with ATP
   rate = kAss * (ATP * MG / (mgatpk + MG) - MGATP)
   with mgatpk = 0.081
31. MGDPG23ass (biochemical reaction): 2,3 diphosphoglycerate (bis phosphoglycerate) + uncomplexed magnesium <=> magnesium complexed with 2,3 DPG
   rate = kAss * (DPG23 * MG / (mgdpgk + MG) - MGDPG23)
   with mgdpgk = 1.67
32. pyruvate transport channel (transport): pyruvate <=> PYREXT [extracellular]
   rate = (-scalepex) * KPYR * (PYREXT - PYR) * exp(14.521 - 4501.5 / TEMP)
   with KPYR = 63.8, scalepex = 1
33. phosphofructokinase (biochemical reaction): adenosine tri-phosphate + fructose 6 phosphate <=> adenosine di-phosphate + fructose diphosphate (bisphosphate)
   modifier: magnesium complexed with ATP
   rate = scalepfk * pfkVM * F6P / (pfkKF6P + F6P) * MGATP / (pfkKMGATP + MGATP) / (1 + LPFK)
   with pfkKMGATP = 0.068, scalepfk = 1
34. phosphoglucoisomerase (biochemical reaction): glucose 6 phosphate <=> fructose 6 phosphate
   rate = scalepgi * (kpgi1 * G6P - kpgi2 * F6P) * exp(13.042 - 4040.7 / TEMP)
   with scalepgi = 1
35. phosphoglycerate kinase (biochemical reaction): adenosine di-phosphate + 1,2 diphosphoglycerate (bis phosphoglycerate) <=> adenosine tri-phosphate + 3 phosphoglycerate
   rate = scalepgk * (kpgk1 * DPG13 * ADP - kpgk2 * PG3 * ATP) * exp(12.56 - 3895.3 / TEMP)
   with scalepgk = 1
36. 6 phosphogluconolactonase (biochemical reaction): 6 phosphogluconolactone <=> 6 phosphogluconate
   rate = scalepglase * pglaseVM * GL6P / (pglaseKM + GL6P) * exp(14.167 - 4380.4 / TEMP)
   with pglaseKM = 0.08, pglaseVM = 9.93, scalepglase = 1
37. phosphoglycerate mutase (biochemical reaction): 3 phosphoglycerate <=> 2 phsophoglycerate
   rate = scalepgm * (KPGM1 * PG3 - KPGM2 * PG2) * exp(16.907 - 5236.7 / TEMP)
   with scalepgm = 1
38. pyruvate kinase (biochemical reaction): adenosine di-phosphate + phosphoenolpyruvate <=> adenosine tri-phosphate + pyruvate
   rate = scalepk * pkVM * pkDEN1 / (1 + pkL0 * pkDEN2 / pkDEN3)
   with pkL0 = 19, scalepk = 1
39. purine nucleotide phosphorylase (biochemical reaction): inosine <=> hypoxanthine + ribose 1 phosphate
   rate = scalepnpase * (pnpaseKA1 * INO * pi - pnpaseKA2 * HX * R1P) * exp(14.543 - 4501.5 / TEMP)
   with scalepnpase = 1
40. phosphoribomutase (biochemical reaction): ribose 1 phosphate <=> ribose 5 phosphate
   rate = scaleprm * (prmKA1 * R1P - prmKA2 * R5P) * exp(14.543 - 4501.5 / TEMP)
   with scaleprm = 1
41. phosphoribosyl pyrophosphate synthase (biochemical reaction): adenosine tri-phosphate + ribose 5 phosphate <=> adensoine mono-phosphate + phosphoribosyl pyrophosphate
   rate = scaleprppsyn * VMPRPPSYN * VRPRPPSYN * (R5P * ATP - PRPP * AMP / KEQPRPPSYN) / (VRPRPPSYN * KR5PPRPPSYN * ATP + VRPRPPSYN * KATPPRPPSYN * R5P + VMPRPPSYN * KAMPPRPPSYN * PRPP / KEQPRPPSYN + VMPRPPSYN * KPRPPPRPPSYN * AMP / KEQPRPPSYN + VRPRPPSYN * R5P * ATP + VMPRPPSYN * PRPP * AMP / KEQPRPPSYN) * exp(14.543 - 4501.5 / TEMP)
   with KATPPRPPSYN = 0.17, KR5PPRPPSYN = 0.65, KEQPRPPSYN = 28.6, KPRPPPRPPSYN = 0.09, KAMPPRPPSYN = 0.275, scaleprppsyn = 1
42. sodium/potassium ATPase pump (biochemical reaction): adenosine tri-phosphate + 3 internal sodium concentration  <=> adenosine di-phosphate + 2 internal potassium concentration
   rate = scalepump * FATP * NUMPUMP * 0.5 / DENPUMP * exp(40.7298 - 12626.3 / TEMP)
   with scalepump = 1
43. ribulose 5 phosphate isomerase (biochemical reaction): ribulose 5 phosphate <=> ribose 5 phosphate
   rate = scaleru5pi * ru5iVF * (RU5P - R5P / ru5iKEQ) / (ru5iK1 + RU5P + ru5iK1 / ru5iK2 * R5P)
   with ru5iVF = 1702.3, ru5iKEQ = 2.57, ru5iK1 = 0.78, ru5iK2 = 2.2, scaleru5pi = 1
44. transaldolase (biochemical reaction): glyceraldehyde 3 phosphate + seduheptulose 7 phosphate <=> erythrose 4 phosphate + fructose 6 phosphate
   rate = scaletald * (NALD1 * S7P * GAP - NALD2 * E4P * F6P) * ETALD / DENTALD
   with ETALD = 0.00069, scaletald = 1
45. transketolase (biochemical reaction): ribose 5 phosphate + xylulose 5 phosphate <=> glyceraldehyde 3 phosphate + seduheptulose 7 phosphate
   rate = scaletki * (tkiN1 * X5P * R5P - tkiN2 * GAP * S7P) * tkiET / tkiD
   with tkiET = 0.00033, scaletki = 1
46. transketolase (biochemical reaction): erythrose 4 phosphate + xylulose 5 phosphate <=> fructose 6 phosphate + glyceraldehyde 3 phosphate
   rate = scaletkii * (NTKII1 * X5P * E4P - NTKII2 * GAP * F6P) * ETTKII / DENTKII
   with ETTKII = 0.00033, scaletkii = 1
47. triose phosphate isomerase (biochemical reaction): dihydroxy acetone phosphate <=> glyceraldehyde 3 phosphate
   rate = scaletpi * (tpiKTP1 * DHAP - tpiKTP2 * GAP) * exp(18.475 - 5726.8 / TEMP)
   with scaletpi = 1
48. xylulose 5 phosphate epimerase (biochemical reaction): ribulose 5 phosphate <=> xylulose 5 phosphate
   rate = scalexu5pe * xu5eVF * (RU5P - X5P / xu5eKEQ) / (xu5eK1 + RU5P + xu5eK1 / xu5eK2 * X5P)
   with xu5eVF = 4633.56, xu5eKEQ = 3, xu5eK1 = 0.19, xu5eK2 = 1.5, scalexu5pe = 1

Rules and equations
- SV = S / V
- GSSG = 0.5 * (GSSGT - GSH)
- NADP = NADPHT - NADPH
- ATPF = ATP - MGATP
- HE = 10^(-PHE) * 1000
- HI = HE / (92 / 100 * RT)
- PHI = -log10(HI) + 3
- NAD = NADHT - NADH
- KDPGM = 2.75 * 10^5 * exp(16.907 - 5236.7 / TEMP)
- VM1HK = 7.5095 / (1 + HI / (2.2718 * 10^(-4)) + 4.6015 * 10^(-6) / HI) * exp(18.21 - 5637.9 / TEMP)
- N1HK = 1 + GLC / KGLC + (1 + GLC / KMAGLC) * MGATP / KMGATP + (1 + GLC / KGLC) * MG / KMG + (1 + GLC / KMAGLC) * MGATP * MG / KMGATP / KMGAMG + (G6P / KG6P + GLC * G6P / KGLC / Kglcg6p + G16P / KG16P + GLC / KGLC * CONSTHK) * (1 + MG / KMG) + (1 + GLC / KGLC) * (DPG23 / KPG23 + MG * DPG23 / KMG / KMGPG)
- kpgi2 = kpgi1 / KPGI
- pfkKATP = exp((-5.8693) * 10^(-2) + 0.32796 * PHI) / 1000
- pfkVM = 250 * exp(13.474 - 4174.8 / TEMP)
- LPFK = pfkLO * (1 + ATPF / pfkKATP)^4 * (1 + MG / pfkKMG)^4 / ((1 + F6P / pfkKF6P)^4 * (1 + AMP / pfkKAMP)^4)
- aldN1 = aldK1 * aldK3 * aldK5
- aldN2 = aldN1 / aldkeq
- aldD1 = aldK5 * (aldK3 + aldK2)
- aldD2 = aldK1 * (aldK3 + aldK5)
- aldD3 = aldK2 * aldK4
- aldD4 = aldK6 * (aldK3 + aldK2)
- aldD5 = aldK1 * aldK4
- aldD6 = aldK4 * aldK6
- tpiKTP2 = tpiKTP1 * tpiKTPI
- KGA2 = KGA1 / KGAPDH
- kpgk2 = kpgk1 / KPG
- dpgmk = 17778 / 10000 * exp((-144503) / 10000 + 148 / 100 * PHI)
- dpgasek = 0.5208 * exp(-8.0287 + 0.98217 * PHI)
- KPGM2 = KPGM1 / KPGM
- KEN2 = KEN1 / KEN
- pkDEN1 = MGADP / (pkKADP + MGADP) * PEP / (pkKPEP + PEP)
- pkDEN2 = (1 + ATP / pkKATP)^4
- pkDEN3 = (1 + PEP / pkKPEP)^4 * (1 + FDP / pkKFDP)^4
- KLD2 = KLD1 / KLDH
- VLAC = (-KLAC) * (LACEXT - LAC)
- KAMPAS = 1.648 / (1 + HI / (2.5642 * 10^(-3)) + 1.2159 * 10^(-6) / HI)
- adaVM = 36.348 / (1 + HI / (1.995 * 10^(-4)) + 3.162 * 10^(-5) / HI) * exp(19.876 - 6152.2 / TEMP)
- akVM = 8.6229 / (1 + 1.636 * 10^(-4) / HI) * exp(19.876 - 6152.2 / TEMP)
- adkKADK = adkk0 * (MG + adkK1) * (MG + adkK3) / (MG + adkK2) / (MG + adkK2)
- adkKAP2 = adkKAP1 / adkKADK
- katpase = 0.414994 / (1 + HI / (3.7342 * 10^(-3)) + 8.2714 * 10^(-7) / HI) * exp(14.543 - 4501.5 / TEMP)
- adprtVM = 0.202 / (1 + HI / (3.981 * 10^(-5)) + 3.162 * 10^(-7) / HI) * exp(23.356 - 7240.2 / TEMP)
- MG6PD1 = KG6PD1 * KG6PD3 * KG6PD5 * KG6PD7 * KG6PD9 * 1.1631 / (1 + HI / (3.867 * 10^(-4))) * exp(14.167 - 4380.4 / TEMP) * ETG6PD
- MG6PD2 = KG6PD2 * KG6PD4 * KG6PD6 * KG6PD8 * KG6PD10 * 1.1631 / (1 + HI / (3.867 * 10^(-4))) * exp(14.167 - 4380.4 / TEMP) * ETG6PD
- DG6PD1 = KG6PD2 * KG6PD9 * (KG6PD4 * KG6PD6 + KG6PD4 * KG6PD7 + KG6PD5 * KG6PD7)
- DG6PD2 = KG6PD1 * KG6PD9 * (KG6PD4 * KG6PD6 + KG6PD4 * KG6PD7 + KG6PD5 * KG6PD7)
- DG6PD5 = KG6PD2 * KG6PD10 * (KG6PD4 * KG6PD6 + KG6PD4 * KG6PD7 + KG6PD5 * KG6PD7)
- DG6PD3 = KG6PD3 * KG6PD5 * KG6PD7 * KG6PD9
- DG6PD4 = KG6PD2 * KG6PD4 * KG6PD6 * KG6PD8
- DG6PD6 = KG6PD1 * KG6PD3 * (KG6PD5 * KG6PD7 + KG6PD5 * KG6PD9 + KG6PD6 * KG6PD9 + KG6PD7 * KG6PD9)
- DG6PD7 = KG6PD1 * KG6PD4 * KG6PD6 * KG6PD8
- DG6PD8 = KG6PD3 * KG6PD5 * KG6PD7 * KG6PD10
- DG6PD9 = KG6PD8 * KG6PD10 * (KG6PD2 * KG6PD4 + KG6PD2 * KG6PD5 + KG6PD2 * KG6PD6 + KG6PD4 * KG6PD6)
- DG6PD10 = KG6PD1 * KG6PD3 * KG6PD8 * (KG6PD5 + KG6PD6)
- DG6PD11 = KG6PD3 * KG6PD8 * KG6PD10 * (KG6PD5 + KG6PD6)
- NUMG6PDH = (MG6PD1 * NADP * G6P - MG6PD2 * GL6P * NADPH) * 1 * 10^(-6)
- DENG6PD1 = DG6PD1 + (DG6PD2 * NADP + DG6PD3 * G6P + DG6PD4 * GL6P + DG6PD5 * NADPH) * 1 * 10^(-3)
- DENG6PD2 = (DG6PD6 * NADP * G6P + DG6PD7 * NADP * GL6P + DG6PD8 * G6P * NADPH) * 1 * 10^(-6)
- DENG6PD3 = DG6PD9 * GL6P * NADPH * 1 * 10^(-6) + DG6PD10 * NADP * G6P * GL6P * 1 * 10^(-9)
- DENG6PD4 = DG6PD11 * G6P * GL6P * NADPH * 1 * 10^(-9)
- DENG6PDH = DENG6PD1 + DENG6PD2 + DENG6PD3 + DENG6PD4
- MG16PD1 = KG16PD1 * KG16PD3 * KG16PD5 * KG16PD7 * KG16PD9 * KG16PD11 * exp(17.896 - 5546.8 / TEMP) * ETG16PD
- MG16PD2 = KG16PD2 * KG16PD4 * KG16PD6 * KG16PD8 * KG16PD10 * KG16PD12 * exp(17.896 - 5546.8 / TEMP) * ETG16PD
- DG16PD1 = KG16PD2 * KG16PD9 * KG16PD11 * (KG16PD4 * KG16PD6 + KG16PD4 * KG16PD7 + KG16PD5 * KG16PD7)
- DG16PD2 = KG16PD1 * KG16PD9 * KG16PD11 * (KG16PD4 * KG16PD6 + KG16PD4 * KG16PD7 + KG16PD5 * KG16PD7)
- DG16PD3 = KG16PD3 * KG16PD5 * KG16PD7 * KG16PD9 * KG16PD11
- DG16PD4 = KG16PD2 * KG16PD4 * KG16PD6 * KG16PD8 * KG16PD11
- DG16PD5 = KG16PD2 * KG16PD9 * KG16PD12 * (KG16PD4 * KG16PD6 + KG16PD4 * KG16PD7 + KG16PD5 * KG16PD7)
- AG16PD1 = KG16PD1 * KG16PD3 * (KG16PD5 * KG16PD9 * KG16PD11 + KG16PD6 * KG16PD9 * KG16PD11)
- BG16PD1 = KG16PD1 * KG16PD3 * (KG16PD7 * KG16PD9 * KG16PD11 + KG16PD5 * KG16PD7 * KG16PD9)
- CG16PD1 = KG16PD1 * KG16PD3 * KG16PD5 * KG16PD7 * KG16PD11
- DG16PD6 = AG16PD1 + BG16PD1 + CG16PD1
- DG16PD7 = KG16PD1 * KG16PD4 * KG16PD6 * KG16PD8 * KG16PD11
- DG16PD8 = KG16PD3 * KG16PD5 * KG16PD7 * KG16PD9 * KG16PD12
- DG16PD9 = KG16PD2 * KG16PD4 * KG16PD6 * KG16PD8 * KG16PD10
- DG16PD10 = KG16PD2 * KG16PD4 * KG16PD6 * KG16PD8 * KG16PD12
- DG16PD11 = KG16PD2 * KG16PD10 * KG16PD12 * (KG16PD4 * KG16PD6 + KG16PD4 * KG16PD7 + KG16PD5 * KG16PD7)
- DG16PD12 = KG16PD1 * KG16PD3 * KG16PD8 * KG16PD11 * (KG16PD5 + KG16PD6)
- DG16PD13 = KG16PD1 * KG16PD3 * KG16PD5 * KG16PD7 * KG16PD10
- DG16PD14 = KG16PD1 * KG16PD4 * KG16PD6 * KG16PD8 * KG16PD10
- DG16PD15 = KG16PD3 * KG16PD5 * KG16PD7 * KG16PD10 * KG16PD12
- DG16PD16 = KG16PD8 * KG16PD10 * KG16PD12 * (KG16PD2 * KG16PD4 + KG16PD2 * KG16PD5 + KG16PD2 * KG16PD6 + KG16PD4 * KG16PD6)
- DG16PD17 = KG16PD1 * KG16PD3 * KG16PD8 * KG16PD10 * (KG16PD5 + KG16PD6)
- DG16PD18 = KG16PD3 * KG16PD8 * KG16PD10 * KG16PD12 * (KG16PD5 + KG16PD6)
- NUMG16PD = MG16PD1 * NADP * GO6P * 36.7065 * 10^(-3) - MG16PD2 * CO2 * RU5P * NADPH * 36.7065 * 10^(-6)
- DENG16PD1 = DG16PD1 + (DG16PD2 * NADP + DG16PD3 * GO6P + DG16PD4 * CO2 + DG16PD5 * NADPH) * 1 * 10^(-3)
- DENG16PD2 = (DG16PD6 * NADP * GO6P + DG16PD7 * NADP * CO2 + DG16PD8 * GO6P * NADPH) * 1 * 10^(-6)
- DENG16PD3 = (DG16PD9 * CO2 * RU5P + DG16PD10 * CO2 * NADPH + DG16PD11 * RU5P * NADPH) * 1 * 10^(-6)
- DENG16PD4 = (DG16PD12 * NADP * GO6P * CO2 + DG16PD13 * NADP * GO6P * RU5P) * 1 * 10^(-9)
- DENG16PD5 = (DG16PD14 * NADP * CO2 * RU5P + DG16PD15 * GO6P * RU5P * NADPH) * 1 * 10^(-9)
- DENG16PD6A = DG16PD16 * CO2 * RU5P * NADPH * 1 * 10^(-9)
- DENG16PD6B = DG16PD17 * NADP * GO6P * CO2 * RU5P * 1 * 10^(-12)
- DENG16PD6 = DENG16PD6A + DENG16PD6B
- DENG16PD7 = DG16PD18 * GO6P * CO2 * RU5P * NADPH * 1 * 10^(-12)
- DENG16PD = DENG16PD1 + DENG16PD2 + DENG16PD3 + DENG16PD4 + DENG16PD5 + DENG16PD6 + DENG16PD7
- gssgM1 = gssgK1 * gssgK3 * gssgK5 * gssgK7 * gssgK9 * gssgK11 * exp(15.136 - 4690.8 / TEMP) * gssgET * 15455.6
- gssgM2 = gssgK2 * gssgK4 * gssgK6 * gssgK8 * gssgK10 * gssgK12 * exp(15.136 - 4690.8 / TEMP) * gssgET * 15455.6
- gssgD1 = gssgK2 * gssgK9 * gssgK11 * (gssgK4 * gssgK6 + gssgK4 * gssgK7 + gssgK5 * gssgK7)
- gssgD2 = gssgK1 * gssgK9 * gssgK11 * (gssgK4 * gssgK6 + gssgK4 * gssgK7 + gssgK5 * gssgK7)
- gssgD3 = gssgK3 * gssgK5 * gssgK7 * gssgK9 * gssgK11
- gssgD4 = gssgK2 * gssgK4 * gssgK6 * gssgK8 * gssgK11
- gssgD5 = gssgK2 * gssgK9 * gssgK12 * (gssgK4 * gssgK6 + gssgK4 * gssgK7 + gssgK5 * gssgK7)
- gssgD6 = gssgK1 * gssgK3 * (gssgK5 * gssgK9 * gssgK11 + gssgK6 * gssgK9 * gssgK11 + gssgK7 * gssgK9 * gssgK11 + gssgK5 * gssgK7 * gssgK9 + gssgK5 * gssgK7 * gssgK11)
- gssgD7 = gssgK1 * gssgK4 * gssgK6 * gssgK8 * gssgK11
- gssgD8 = gssgK3 * gssgK5 * gssgK7 * gssgK9 * gssgK12
- gssgD9 = gssgK2 * gssgK4 * gssgK6 * gssgK8 * gssgK10
- gssgD10 = gssgK2 * gssgK4 * gssgK6 * gssgK8 * gssgK12
- gssgD11 = gssgK2 * gssgK10 * gssgK12 * (gssgK4 * gssgK6 + gssgK4 * gssgK7 + gssgK5 * gssgK7)
- gssgD12 = gssgK1 * gssgK3 * gssgK8 * gssgK11 * (gssgK5 + gssgK6)
- gssgD13 = gssgK1 * gssgK3 * gssgK5 * gssgK7 * gssgK10
- gssgD14 = gssgK1 * gssgK4 * gssgK6 * gssgK8 * gssgK10
- gssgD15 = gssgK3 * gssgK5 * gssgK7 * gssgK10 * gssgK12
- gssgD16 = gssgK8 * gssgK10 * gssgK12 * (gssgK2 * gssgK4 + gssgK2 * gssgK5 + gssgK2 * gssgK6 + gssgK4 * gssgK6)
- gssgD17 = gssgK1 * gssgK3 * gssgK8 * gssgK10 * (gssgK5 + gssgK6)
- gssgD18 = gssgK3 * gssgK8 * gssgK10 * gssgK12 * (gssgK5 + gssgK6)
- gssgNUM = gssgM1 * NADPH * GSSG - gssgM2 * GSH * GSH * NADP
- gssgDEN1 = gssgD1 + (gssgD2 * NADPH + gssgD3 * GSSG + gssgD4 * GSH + gssgD5 * NADP) * 1 * 10^(-3)
- gssgDEN2 = (gssgD6 * NADPH * GSSG + gssgD7 * NADPH * GSH + gssgD8 * GSSG * NADP) * 1 * 10^(-6)
- gssgDEN3 = gssgD9 * GSH * GSH * 1 * 10^(-6) + (gssgD10 + gssgD11) * GSH * NADP * 1 * 10^(-6)
- gssgDEN4 = (gssgD12 + gssgD13) * NADPH * GSSG * GSH * 1 * 10^(-9)
- gssgDEN5 = (gssgD14 * NADPH * GSH * GSH + gssgD15 * GSSG * GSH * NADP) * 1 * 10^(-9)
- gssgDEN6 = gssgD16 * GSH * GSH * NADP * 1 * 10^(-9) + gssgD17 * NADPH * GSSG * GSH * GSH * 1 * 10^(-12)
- gssgDEN7 = gssgD18 * GSSG * GSH * GSH * NADP * 1 * 10^(-12)
- gssgDEN = gssgDEN1 + gssgDEN2 + gssgDEN3 + gssgDEN4 + gssgDEN5 + gssgDEN6 + gssgDEN7
- gshconst = 1.1429 * 10^(-3) * exp(5.0476 - 1567.2 / TEMP)
- tkiN1 = tkiK1 * tkiK3 * tkiK5 * tkiK7
- tkiN2 = tkiN1 / tkiKEQ
- tkiD1 = tkiK1 * tkiK3 * (tkiK6 + tkiK7)
- tkiD3 = tkiK2 * tkiK4 * (tkiK6 + tkiK7)
- tkiD5 = tkiK1 * tkiK5 * (tkiK3 + tkiK7)
- tkiD7 = tkiK5 * tkiK8 * (tkiK2 + tkiK3)
- tkiD2 = tkiK5 * tkiK7 * (tkiK2 + tkiK3)
- tkiD4 = tkiK6 * tkiK8 * (tkiK2 + tkiK3)
- tkiD6 = tkiK4 * tkiK8 * (tkiK2 + tkiK6)
- tkiD8 = tkiK1 * tkiK4 * (tkiK6 + tkiK7)
- tkiD = tkiD1 * X5P + tkiD2 * R5P + tkiD3 * GAP + tkiD4 * S7P + tkiD5 * X5P * R5P + tkiD6 * GAP * S7P + tkiD7 * R5P * S7P + tkiD8 * X5P * GAP
- NTKII1 = KTKII1 * KTKII3 * KTKII5 * KTKII7
- NTKII2 = NTKII1 / KEQTKII
- DTKII1 = KTKII1 * KTKII3 * (KTKII6 + KTKII7)
- DTKII2 = KTKII5 * KTKII7 * (KTKII2 + KTKII3)
- DTKII3 = KTKII2 * KTKII4 * (KTKII6 + KTKII7)
- DTKII4 = KTKII6 * KTKII8 * (KTKII2 + KTKII3)
- DTKII5 = KTKII1 * KTKII5 * (KTKII3 + KTKII7)
- DTKII6 = KTKII4 * KTKII8 * (KTKII2 + KTKII6)
- DTKII7 = KTKII5 * KTKII8 * (KTKII2 + KTKII3)
- DTKII8 = KTKII1 * KTKII4 * (KTKII6 + KTKII7)
- DENTKII = DTKII1 * X5P + DTKII2 * E4P + DTKII3 * GAP + DTKII4 * F6P + DTKII5 * X5P * E4P + DTKII6 * GAP * F6P + DTKII7 * E4P * F6P + DTKII8 * X5P * GAP
- NALD1 = KALD1 * KALD3 * KALD5 * KALD7
- NALD2 = NALD1 / KEQALD
- DALD1 = KALD1 * KALD3 * (KALD6 + KALD7)
- DALD3 = KALD2 * KALD4 * (KALD6 + KALD7)
- DALD5 = KALD1 * KALD5 * (KALD3 + KALD7)
- DALD7 = KALD5 * KALD8 * (KALD2 + KALD3)
- DALD2 = KALD5 * KALD7 * (KALD2 + KALD3)
- DALD4 = KALD6 * KALD8 * (KALD2 + KALD3)
- DALD6 = KALD4 * KALD8 * (KALD2 + KALD6)
- DALD8 = KALD1 * KALD4 * (KALD6 + KALD7)
- DENTALD = DALD1 * S7P + DALD2 * GAP + DALD3 * E4P + DALD4 * F6P + DALD5 * S7P * GAP + DALD6 * E4P * F6P + DALD7 * GAP * F6P + DALD8 * S7P * E4P
- KIASE = 0.09 * 1.0431 / (1 + HI / (2.5642 * 10^(-3)) + 1.2159 * 10^(-6) / HI)
- pnpaseKA2 = pnpaseKA1 / pnpaseKeq
- prmKA2 = prmKA1 / prmKeq
- VMPRPPSYN = 0.5054 * 1.6548 / (1 + HI / (1.0099 * 10^(-4)) + 1.8835 * 10^(-6) / HI)
- VRPRPPSYN = VMPRPPSYN / 7.5
- kV1 = kPK * SV * ln(RT) / (RT - 1) * (KE - RT * KI)
- kV2 = kFMAXK * (KE / (kKM + KE) - KI * RT / (KI * RT + kKM))
- naV1 = PNA * SV * ln(RT) / (RT - 1) * (NAE - RT * NAI)
- naV2 = FMAXN * (NAE / (naKM + NAE) - NAI * RT / (NAI * RT + naKM))
- VMPUMP = 2.318 / (1 + HI / (3.7342 * 10^(-3)) + 8.2714 * 10^(-7) / HI)
- NUMPUMP = VMPUMP * (KE^2 + KSPPUMP * KE * PSIPUMP * 0.5)
- DENPUMP1 = KSPUMP * KSPPUMP + 2 * KSPPUMP * KE + KE^2
- DENPUMP2 = (KNAPUMP / NAI + 1)^3
- DENPUMP3 = KPUMP1 * KSPUMP * KSPPUMP + KPUMP2 * (KE^2 + PSIPUMP * KSPPUMP * KE)
- DENPUMP = DENPUMP1 + DENPUMP2 * DENPUMP3
- FATP = ATP / (ATP + 0.04)
- pkVM = (300 - 90.9 * (PHI - 7.2)) * exp(20.61 - 6379.6 / TEMP) * 250 / 300

Parameters
PHE = 7.4; CO2 = 1.2; TEMP = 310; RT = 0.6; NADHT = 0.089; NADPHT = 0.066; GSSGT = 3.32; GLC = 5; MGT = 2.7; PI = 1.2; KE = 5; NAE = 140
S = 1.55e-06; V = 8.7e-11; KMGATP = 1.13; KMGAMG = 1.14; KMG = 1.03; KG6P = 0.334; KPG23 = 2.7; KMGPG = 3.44; CONSTHK = 1.55; KMAGLC = 0.051; KGLC = 0.04; Kglcg6p = 0.069
G16P = 0.16; KG16P = 0.334; kpgi1 = 60290; KPGI = 0.41; pfkKMG = 0.44; pfkKF6P = 0.1; pfkKAMP = 0.033; pfkLO = 0.001072; aldkeq = 0.081; aldK1 = 3.85e+07; aldK2 = 838800; aldK3 = 6.84e+06
aldK4 = 4.032e+07; aldK5 = 252000; aldK6 = 2.3076e+07; tpiEPSI = 200; tpiKTPI = 22; tpiKTP1 = 31056; KGAPDH = 1.1294e-06; KGA1 = 115975; KPG = 1800; kpgk1 = 8.63331e+06; KPGM1 = 5000; KPGM = 0.147059
KEN = 1.70854; KEN1 = 50000; pkKADP = 0.474; pkKPEP = 0.225; pkKFDP = 0.005; pkKATP = 3.39; KLDH = 44.64; KLD1 = 308642; KLAC = 12.8; adaKII = 1.3; adkK1 = 0.081; adkK2 = 0.81
adkK3 = 22.2; adkk0 = 0.229338; adkKAP1 = 54.4; ampdaKIMP = 2.5; ETG6PD = 9.3e-08; KG6PD1 = 1.1e+08; KG6PD2 = 870; KG6PD3 = 2.6e+07; KG6PD4 = 300; KG6PD5 = 750; KG6PD6 = 2000; KG6PD7 = 220000
KG6PD8 = 1.1e+09; KG6PD9 = 10000; KG6PD10 = 1.4e+09; ETG16PD = 2.1e-06; KG16PD1 = 1.2e+06; KG16PD2 = 410; KG16PD3 = 1e+09; KG16PD4 = 26000; KG16PD5 = 48; KG16PD6 = 30; KG16PD7 = 630; KG16PD8 = 36000
KG16PD9 = 800; KG16PD10 = 450000; KG16PD11 = 300; KG16PD12 = 9.9e+06; gssgK3 = 1e+08; gssgET = 1.25e-07; gssgK1 = 8.5e+07; gssgK2 = 510; gssgK4 = 7200; gssgK5 = 810; gssgK6 = 1000; gssgK7 = 1e+06
gssgK8 = 5e+07; gssgK9 = 1e+06; gssgK10 = 5e+07; gssgK11 = 7000; gssgK12 = 1e+08; tkiKEQ = 1.2; tkiK1 = 777600; tkiK4 = 561600; tkiK5 = 1.1844e+06; tkiK8 = 161280; tkiK2 = 136800; tkiK3 = 122400
tkiK6 = 630000; tkiK7 = 144000; KEQTKII = 10.3; KTKII1 = 777600; KTKII2 = 136800; KTKII3 = 122400; KTKII4 = 561600; KTKII5 = 806400; KTKII6 = 630000; KTKII7 = 144000; KTKII8 = 76680; KALD1 = 2.088e+06
KALD2 = 163080; KALD3 = 58680; KALD4 = 3.636e+06; KALD5 = 1.764e+06; KALD6 = 216000; KALD7 = 61200; KALD8 = 284400; KEQALD = 1.05; pnpaseKeq = 0.09; pnpaseKA1 = 1950; prmKeq = 13.3; prmKA1 = 427.59
kPK = 3.564e-07; kKM = 4; kFMAXK = 3.115; PNA = 3.96e-07; naKM = 21; FMAXN = 2.8166; KSPPUMP = 0.1328; KSPUMP = 0.0617; PSIPUMP = 0.7114; KPUMP1 = 0.0082; KPUMP2 = 0.0501; KNAPUMP = 6.2672
kAss = 10000